MNXR196564: reaction in the MetaNetX namespace

Reaction: octaketide SEK4b + H(+) + a holo acp domain within a [polyketide synthase] + H2O = a 3,5,7,9,11,13,15-hepta-oxo-hexadecanoyl-[PKS-acp]
Mass and charge balanced.
Compounds:
- octaketide SEK4b (MNXM12513; metacycM:CPD-11556), C16H13O7, charge -1, SMILES CC1=C2C(=O)CC(O)(CC3=CC([O-])=CC(=O)O3)OC2=CC(O)=C1
- H(+) (MNXM1; mnx:PROTON), H, charge 1, SMILES [H+]
- a holo acp domain within a [polyketide synthase] (MNXM3339; metacycM:Polyketide-ACP-Proteins), C14H25N3O8PS*2, charge -1, SMILES [*]N[C@@H](COP(=O)([O-])OCC(C)(C)[C@@H](O)C(=O)NCCC(=O)NCCS)C([*])=O
- H2O (WATER; mnx:WATER), H2O, charge 0, SMILES [H]O[H]
- a 3,5,7,9,11,13,15-hepta-oxo-hexadecanoyl-[PKS-acp] (MNXM65334; metacycM:Hepta-oxo-hexadecanoyl-ACPs), C30H41N3O16PS*2, charge -1, SMILES [*]N[C@@H](COP(=O)([O-])OCC(C)(C)[C@@H](O)C(=O)NCCC(=O)NCCSC(=O)CC(=O)CC(=O)CC(=O)CC(=O)CC(=O)CC(=O)CC(C)=O)C([*])=O

The same reaction in each source database:
- MetaCyc RXN-10735: a 3,5,7,9,11,13,15-hepta-oxo-hexadecanoyl-[PKS-acp] => octaketide SEK4b + H2O + a holo acp domain within a [polyketide synthase] + H+
